Organisms with evidence: Arabidopsis thaliana, Catharanthus roseus, Chrysosplenium americanum, Eustoma grandiflorum, Flaveria bidentis, Flaveria chlorifolia, Medicago sativa, Petunia x hybrida, Pisum sativum, Pueraria montana, Sesbania rostrata, Vigna radiata
Source: PlantCyc 17.0

Reactions in order (part 2 of 6):
4. quercetin + UDP-α-D-glucose => quercetin 7-O-glucoside + UDP + H+ (EC 2.4.1.237)
   enzyme: quercetin 7-O-glucosyltransferase [Arabidopsis thaliana], encoded by UGT74F1 (AT2G43840); evidence: PMID 12475971, 15352060, 18385129, 18248508. Note: UGT74F1 is a glucosyltransferase that acts on benzoate and salicylate [PMID 17085977, 11641410]. It also appears to act on anthranilate, quercetin, and 4-aminobenzoate. A closely related enzyme in Arabidopsis, UGT74F2 seems to possess many over-lapping activities, but, it appears to be expressed at a higher level, and does have some biochemical differences. For instance, while UGT74F2 can catalyze the formation of SGE and SAG in vitro, UGT74F1 only appears to promote the formation of SAG. There is in vivo evidence for its participation in salicylic acid modification based on the reduction of SAG observed in a ugt74f1 mutant. To date, the subcellular localization and precise biological function of UGT74F1 remain unknown, but, given its ability to act upon several different substrates, it may be involved in multiple biochemical pathways in planta.
   enzyme: quercetin 7-O-glucosyltransferase [Arabidopsis thaliana], encoded by UGT73B4 (AT2G15490), UGT89B1 (AT1G73880), UGT76E2 (AT5G59590), UGT71C1 (AT2G29750), UGT76E1 (AT5G59580), UGT71C4 (AT1G07250), UGT88A1 (AT3G16520), UGT76E12 (AT3G46660), UGT76E11 (AT3G46670), AT2G26480, UGT71C2 (AT2G29740)
   enzyme: quercetin-7-O-glucosyltransferase [Allium cepa], encoded by UGT73G1; evidence: PMID 14568073. Note: A flavonol glucosyltransferase was isolated from the epidermis of yellow onions (Allium cepa) recombinantly expressed in Escherichia coli and biochemically characterized with regard to molecular function and catalytic properties. The quercetin-O-glucosyltransferase (UGT73G1) catalyzed the transglucosylation of a wider spectrum of flavonoids but expressing high regiospecificity towards the positions C-3 (C-ring), C-7 (A-ring) and C-4' (B-ring) forming mono- and diglucosides in the process. Within the scope of compounds tested and using quercetin as substrate the monoglucosides quercetin 4'-O-glucoside, quercetin-3-glucoside and quercetin 7-O-glucoside were formed together with the diglucosides quercetin 3,4'-O-diglucoside and quercetin 3,7-O-diglucoside. Quercetin-3-O-glucoside and quercetin 3,4'-O-diglucoside were the main products indicating the involvement of UGT73G1 in the biosynthesis of the predominant flavonol glucosides which occur in onion. The molecular weight of the protein determined by SDS-PAGE was between 52 and 54 kDa but was not further specified. When the recombinant UGT73G1 was incubated with quercetin-3-glucoside the main product was quercetin 3,4'-O-diglucoside and the minor product quercetin 3,7-O-diglucoside indicating that quercetin-3-glucoside is the major intermediate for the biosynthesis of both diglucosides.
   enzyme: Glyma.12G058302 [Glycine max], encoded by Glyma.12G058302
   enzyme: Glyma.06G206700 [Glycine max], encoded by Glyma.06G206700
   enzyme: flavonol 7-O-beta-glucosyltransferase [Lotus japonicus], encoded by Lj1g0019313, Lj1g0015449, Lj1g0010913, Lj5g0020897, Lj1g0026479, Lj2g0010208, Lj4g0022296, Lj5g0002064, Lj1g0005780
   enzyme: Glyma.11G134300 [Glycine max], encoded by Glyma.11G134300
   enzyme: Glyma.08G125600 [Glycine max], encoded by Glyma.08G125600
   enzyme: Glyma.03G187600 [Glycine max], encoded by Glyma.03G187600
   enzyme: Glyma.U031524 [Glycine max], encoded by Glyma.U031524
   enzyme: Glyma.14G046500 [Glycine max], encoded by Glyma.14G046500
   enzyme: Glyma.10G062600 [Glycine max], encoded by Glyma.10G062600
   enzyme: quercetin 7-O-glucosyltransferase [Glebionis segetum], gene not recorded (protein flavonol 7-O-glucosyltransferase); activated by Mg2+, Ca2+, potassium cyanide; inhibited by Hg2+, N-ethylmaleimide, Fe2+, p-hydroxymercuribenzoate, Cu2+, Co2+; evidence: PMID 9167271. Note: The enzymatic activity of a flavonol 7-O-glucosyltransferase was identified in opening buds of Chrysanthemum segetum. The best substrate for the enzyme was gossypetin but also quercetin was glucosylated with comparable efficiency at the 7-position of the A-ring. Besides those substrates only luteolin and kaempferol were also accepted and all the 7-O-glucosides of the substrates mentioned above are naturally present in petals of Chrysanthemum. The formed gossypetin 7-O-glucoside was the main pigment for the yellow coloration of Chrysanthemum petals and the respective organs the best source for the corresponding flavonol 7-O-glucosyltransferase.
   enzyme: Glyma.19G187000 [Glycine max], encoded by Glyma.19G187000
   enzyme: quercetin 7-O-glucosyltransferase [Rudbeckia hirta], gene not recorded (protein flavonol 7O-glucosyltransferase); evidence: PMID 19477473. Note: The activity of a glucosyltransferase which glucosylated the 7-position (A-ring) of flavonols was detected in the crude extract obtained from petals of Rudbeckia hirta. This flavonol 7-O-glucosyltransferase catalyzed the formation of quercetin 7-O-glucoside from quercetin, quercetagetin 7-O-glucoside from quercetagetin and patulitrin when patuletin was used as a substrate. The assay was carried out utilizing 14C-labeled UDP-α-D-glucose and the subsequent identification of radiolabeled products employing HPLC and TLC devices with radioactivity detectors. The flavonol 7-O-glucosyltransferase was especially active in the late stages of anthesis and was 4 to 5 times higher during that stage in the basal part than in the apical part of the petals confirming the finding that only very small amounts of flavonol 7-O-glucosides could be detected in petal tops.
   enzyme: Glyma.19G187700 [Glycine max], encoded by Glyma.19G187700
   enzyme: Glyma.19G187100 [Glycine max], encoded by Glyma.19G187100
   enzyme: Glyma.01G067100 [Glycine max], encoded by Glyma.01G067100
   enzyme: Glyma.10G062300 [Glycine max], encoded by Glyma.10G062300
   enzyme: quercetin 7-O-glucosyltransferase [Arabidopsis thaliana], encoded by UGT73C5 (AT2G36800); evidence: PMID 15342621. Note: The UDP glycosyltransferase (UGT) encoded by the Arabidopsis UGT73C5 catalyzes the formation of O-glucosides. The activity of enzyme was tested on a variety of cytokinins. Two interesting characteristics emerged from that study: i) in contrast to cytokinin-O-glycosyltransferases from other species [PMID 11331778, 12644686], recombinant Arabidopsis UGT73C5 catalyzes the glucosylation of both trans- and cis-zeatin (albeit with much lesser efficiency that UGT85A1); ii) the N-glucosylation of dihydrozeatin abolished activity of UGT73C5, implying that glucosylation at one site of the cytokinin strongly influences secondary glucosylations; and iii) UGT73C5 catalyzes the O-glucosylation of dihydrozeatin better than other cytokinins and more efficiently than other Arabidopsis O-glucosyltransferases.
   enzyme: Glyma.03G187200 [Glycine max], encoded by Glyma.03G187200
   enzyme: quercetin 7-O-glucosyltransferase [Arabidopsis thaliana], encoded by UGT73B2 (AT4G34135); evidence: PMID 14697269. Note: The cDNA encoding a flavonol 3-O-glucosyltransferase (AtGT-1) was isolated from Arabidopsis thaliana. Its molecular function of attaching glucose to the 3-O-position of the C-ring was confirmed as recombinant protein expressed in E. coli. However, although the enzyme preferred to glucosylate the 3-O-position of flavonols such as kaempferol, quercetin and isorhamnetin, flavonoids missing the 3-hydroxyl group such as the flavanones eriodictyol and naringenin or the flavones luteolin and apigenin were glucosylated with high efficiency at the 7-O-position of the A-ring. In contrary to the reported substrate specificity of this enzyme another author reported the characterization of an enzyme encoded by the same locus (At4g34135) that has been specific for the 7-O-position (A-ring) of flavonols, flavanones and flavones but also had a lower affinity to glucosylate the 3-O-position (C-ring) of kaempferol and quercetin, eventually also forming the flavonol 3,5-diglucosides. The reversed position preference of the two reported enzymes originating from the same locus remains to be validated but may reflect the low substrate specificity of that glucosyltransferase (UGT73B2). Additional information: The Arabidopsis locus At4g34135 consists of two splice variants (At4g34135.1 and At4g34135.2)
   enzyme: quercetin 7-O-glucosyltransferase [Arabidopsis thaliana], encoded by UGT73C6 (AT2G36790); evidence: PMID 12900416. Note: Using a functional genomics approach to identify candidate genes in mutant lines of Arabidopsis lacking the commonly found flavonol-3-O-rhamnoside-7-O-rhamnosides, the cDNA encoding UDP-glucose:flavonol-3-O-glycoside-7-O-glucosyltransferase (UGT73C6) was isolated from Arabidopsis thaliana. Its molecular function of attaching a glucosyl residue to the 7-O-position of the flavonols kaempferol, quercetin and their 3-O-glycoside derivatives was confirmed by expressing and characterizing the recombinant protein in E. coli. UGT73C6 expressed a 10 time higher specific activity towards kaempferol/quercetin 3-O-rhamnoside in comparison to the corresponding aglycones. The glycosylation pattern obtained from UGT78D1 mutants and the preference of the 7-O-glucosyltransferase (UGT73C6) for glycosides indicates that the 7-O-glucosylation is the second step in forming the predominant flavonol diglycosides (flavonol 3-O-rhamnoside-7-O-rhamnoside, flavonol 3-O-rhamnoside-7-O-glucoside) present in Arabidopsis.
   enzyme: Glyma.19G187500 [Glycine max], encoded by Glyma.19G187500
   enzyme: Glyma.10G262700 [Glycine max], encoded by Glyma.10G262700
   enzyme: Glyma.17G166500 [Glycine max], encoded by Glyma.17G166500
   enzyme: Glyma.19G187400 [Glycine max], encoded by Glyma.19G187400
   enzyme: Glyma.03G187400 [Glycine max], encoded by Glyma.03G187400
   enzyme: Glyma.09G128400 [Glycine max], encoded by Glyma.09G128400
   enzyme: quercetin 7-O-glucosyltransferase [Arabidopsis thaliana], encoded by UGT73B1 (AT4G34138). Note: The Arabidopsis thaliana UGT73B1 gene was shown to encode a protein with glucosyltransferase activity. The enzyme was expressed in E. coli as a GST-fusion protein. The purified protein was assayed for its substrate specificity: the enzyme was shown to catalyze the glucosylation of the naturally-occuring 2-cis-abscisate, as well as its 'unnatural' counterpart (-)-ABA.
   enzyme: Glyma.18G274400 [Glycine max], encoded by Glyma.18G274400
   enzyme: Glyma.16G176000 [Glycine max], encoded by Glyma.16G176000
   enzyme: quercetin 7-O-glucosyltransferase [Arabidopsis thaliana], encoded by UGT84B1 (AT2G23260); evidence: PMID 12445128, 11042207. Note: Out of 10 putative UDP-glucosyltransferases from the Arabidopsis genome, only UGT84B1 showed high activity towards IAA in an in-vitro assay using purified recombinant proteins. This protein was also shown to be able to catalyze the glucosylation of the naturally-occuring 2-cis-abscisate, as well as its 'unnatural' counterpart: (-)-ABA. The significance of the dual glucosylation of this enzyme remains uncertain. When constitutively overexpressed in planta the UGT84B1 gene was shown to be able to disturb IAA homeostasis [PMID 11042207, 12445128].
   enzyme: Glyma.11G000500 [Glycine max], encoded by Glyma.11G000500
5. quercetin-3-O-β-D-glucoside + UDP-α-D-glucose => quercetin-3-gentiobioside + UDP (EC 2.4.1)
   enzyme: quercetin-3-O-glucoside 1,6-glucosyltransferase [Catharanthus roseus], gene not recorded (protein curcumin glucoside 1,6-glucosyltransferase); activated by (-)-methyl jasmonate; evidence: PMID 17940060. Note: A UDP-α-D-glucose dependent curcumin glucoside 1,6-glucosyltransferase (UCGGT) was identified, purified and catalytically characterized from methyl jasmonate treated cultured cells of Catharanthus roseus. The UCGGT transferred β-D-glucose with strict regioselectivity (1->6) to various flavonoid glucosides, hence biosynthesizing the respective gentioside derivatives. When curcumin monoglucoside was provided as substrate UCGGT was able to catalyze the in vitro formation of curcumin 4'-O-β-D-gentiobioside. In the case of curcumin diglucoside as substrate UCGGT catalyzed the sequential, regioselective 1->6 addition of β-D-glucose to the 4'-positioned glucose (A-ring) and the 4"-positioned glucose (B-ring) forming curcumin 4'-O-β-D-gentiobiosyl 4''-O-β-D-glucoside and curcumin 4',4''-O-β-D-digentiobioside, respectively. In addition, UCGGT catalyzed the corresponding gentiobioside formation of flavonol and flavone glucosides. The preferred activated sugar donor for the curcumin glucoside 1,6-glucosyltransferase was UDP-α-D-glucose but the enzyme also exhibited a relative activity of 26% towards UDP-α-D-galactose.
   enzyme: quercetin-3-O-glucoside 1,6-glucosyltransferase [Catharanthus roseus], encoded by UGT3; activated by (-)-methyl jasmonate; evidence: PMID 19561332. Note: The cDNA encoding a flavonoid glucoside 1,6-glucosyltransferase was identified from a cDNA library of methyl jasmonate induced Catharanthus roseus cultured cells. The cDNA was expressed in Escherichia coli, purified and characterized with regard to molecular function and catalytic properties. The flavonoid glucoside 1,6-glucosyltransferase (UGT3) was able to catalyze the sequential sugar chain elongation of quercetin-3-glucoside to yield, over time, quercetin-3-gentiobioside, quercetin-3-gentiotrioside and quercetin-3-gentiotetraside. UGT3 only exhibited activity with β-D-glucose and catalyzed the 1,6-addition of β-D-glucose to another β-D-glucose molecule, hence forming gentiosides of varying length. The enzyme did not work on aglycones but accepted a broader spectrum of glucosylated phenolics including flavonole, flavone, isoflavone, polyketide and lignans. It appears that with regard to turnover efficiency (Kcat) the number of hydroxyl groups on ring B influences the enzyme activity. The glucosidic conversion of flavonoids with single 4'-OH groups on the B-ring was more efficient than with flavonoids possessing multiple hydroxyl groups. These results indicate that UGT3 recognizes both aglycone and glycone structure of potential substrates. A homology-based model structure of UGT3 docked with quercetin-3-glucoside and β-D-glucose indicated the importance of His125 and Asn206 for providing a wide enough pocket for the flavonoid glucosides to bind. His125 was also involved in the acceptor stabilization in the active center. UGT3 transcripts were only detected in leaves of Catharanthus roseus. The in vivo function of UGT3 as flavonoid glucosyltransferase remains to be shown as flavonoid gentiosides have not yet been reported from Catharanthus indicating another or additional function of the glucosyltransferase in xenobitics detoxification.
   follows step 2
6. quercetin-3-gentiobioside + UDP-β-L-rhamnose => quercetin 3-O-gentiobioside-7-O-rhamnoside + UDP + H+ (EC 2.4.1)
   enzyme: quercetin 3-gentiobioside 7-O-rhamnosyltransferase [Arabidopsis thaliana], encoded by UGT89C1 (AT1G06000); evidence: PMID 17314094. Note: Utilizing transcriptome coexpression analysis comparing the correlation of the expression of known flavonoid biosynthetic genes with candidate genes a potential glycosyltransferase gene was identified in Arabidopsis thaliana. The gene (UGT89C1/At1g06000) encoded a flavonol 7-O-rhamnosyltransferase which exclusively rhamnosylated the 7-position of flavonol mono- and diglucosides and could only utilize UDP-β-L-rhamnose as sugar donor. The molecular function of the flavonol 7-O-rhamnosyltransferase was confirmed through T-DNA mutants with an transcriptional blocked UGT89C1. The metabolic profile of the knock-out mutant lacked all typical rhamnosylated compounds usually dominating the Arabidopsis wildtyp. The full length cDNA encoding the flavonol 7-O-rhamnosyltransferase was recombinant expressed in Escherichia coli and characterized in terms of catalytic properties. The flavonol 7-O-rhamnosyltransferase was able to catalyze the formation of kaempferol-3-rhamnoside-7-rhamnoside from kaempferol-3-rhamnoside, kaempferol-3-glucoside-7-rhamnoside from kaempferol-3-glucoside, kaempferol-3-O-gentiobioside-7-O-rhamnoside from kaempferol-3-gentiobioside and kaempferol 3-O-rhamnosyl(1->2)glucoside-7-O-rhamnoside from kaempferol 3-O-β-D-glucosyl-(1->2)-glucoside. When quercetin mono- and diglucosides were used as substrates the flavonol 7-O-rhamnosyltransferase converted with lower efficiency quercetin 3-O-rhamnoside to quercetin-3-rhamnoside-7-rhamnoside and with high efficiency quercetin-3-glucoside to quercetin-3-O-glucoside-7-O-rhamnoside, quercetin 3-O-sophoroside to quercetin 3-O-rhamnosyl(1->2)glucoside-7-O-rhamnoside and quercetin-3-gentiobioside to quercetin 3-O-gentiobioside-7-O-rhamnoside. The flavonol 7-O-rhamnosyltransferase was highly expressed in floral buds but showed only a low expression in roots, stems and siliques. Whereas the kaempferol glycosides dominated in leaves, quercetin glycosides were more abundant in floral buds and flowers.
7. quercetin-3-O-β-D-glucoside + UDP-α-D-glucose => quercetin 3-O-β-D-glucosyl-(1->2)-β-D-glucoside + UDP (EC 2.4.1.239)
   enzyme: quercetin 3-O-glucoside 2"-glucosyltransferase [Pisum sativum], gene not recorded; inhibited by UDP (allosteric); evidence: PMID 160697, 6462109. Note: Glucosyltransferases involved in the production of flavonol triglucoside have been identified in crude enzyme extracts from Pisum sativum seedlings. It could be shown that three different glucosyltransferases are involved in the sequential glucosylation of flavonol aglycones such as kaempferol, quercetin and myrecitin. The partially purified flavonol 3-O-glucoside glucosyltransferase accepted only flavonol 3-O-monoglucosides forming the corresponding flavonol 3-O-diglucoside but was unable to glucosylate flavonol aglycones or diglucosides. The enzyme specifically attached glucose to the 2'-position of the kaempferol 3-O-glucose moiety. Although the enzyme could use TDP-glucose, UDP-glucose was the preferred donor with a threefold higher rate of glucose incorporation.
   follows step 2
8. quercetin 3-O-β-D-glucosyl-(1->2)-β-D-glucoside + UDP-β-L-rhamnose => quercetin 3-O-glucosyl-(1->2)-glucoside-7-O-rhamnoside + UDP + H+ (EC 2.4.1)
   enzyme: quercetin 3-sophoroside 7-O-rhamnosyltransferase [Arabidopsis thaliana], encoded by UGT89C1 (AT1G06000); evidence: PMID 17314094. Note: Utilizing transcriptome coexpression analysis comparing the correlation of the expression of known flavonoid biosynthetic genes with candidate genes a potential glycosyltransferase gene was identified in Arabidopsis thaliana. The gene (UGT89C1/At1g06000) encoded a flavonol 7-O-rhamnosyltransferase which exclusively rhamnosylated the 7-position of flavonol mono- and diglucosides and could only utilize UDP-β-L-rhamnose as sugar donor. The molecular function of the flavonol 7-O-rhamnosyltransferase was confirmed through T-DNA mutants with an transcriptional blocked UGT89C1. The metabolic profile of the knock-out mutant lacked all typical rhamnosylated compounds usually dominating the Arabidopsis wildtyp. The full length cDNA encoding the flavonol 7-O-rhamnosyltransferase was recombinant expressed in Escherichia coli and characterized in terms of catalytic properties. The flavonol 7-O-rhamnosyltransferase was able to catalyze the formation of kaempferol-3-rhamnoside-7-rhamnoside from kaempferol-3-rhamnoside, kaempferol-3-glucoside-7-rhamnoside from kaempferol-3-glucoside, kaempferol-3-O-gentiobioside-7-O-rhamnoside from kaempferol-3-gentiobioside and kaempferol 3-O-rhamnosyl(1->2)glucoside-7-O-rhamnoside from kaempferol 3-O-β-D-glucosyl-(1->2)-glucoside. When quercetin mono- and diglucosides were used as substrates the flavonol 7-O-rhamnosyltransferase converted with lower efficiency quercetin 3-O-rhamnoside to quercetin-3-rhamnoside-7-rhamnoside and with high efficiency quercetin-3-glucoside to quercetin-3-O-glucoside-7-O-rhamnoside, quercetin 3-O-sophoroside to quercetin 3-O-rhamnosyl(1->2)glucoside-7-O-rhamnoside and quercetin-3-gentiobioside to quercetin 3-O-gentiobioside-7-O-rhamnoside. The flavonol 7-O-rhamnosyltransferase was highly expressed in floral buds but showed only a low expression in roots, stems and siliques. Whereas the kaempferol glycosides dominated in leaves, quercetin glycosides were more abundant in floral buds and flowers.
9. quercetin-3-O-β-D-glucoside + UDP-β-L-rhamnose => quercetin-3-O-glucoside-7-O-rhamnoside + UDP (EC 2.4.1)
   enzyme: quercetin 3-glucoside 7-O-rhamnosyltransferase [Arabidopsis thaliana], encoded by UGT89C1 (AT1G06000); evidence: PMID 17314094. Note: Utilizing transcriptome coexpression analysis comparing the correlation of the expression of known flavonoid biosynthetic genes with candidate genes a potential glycosyltransferase gene was identified in Arabidopsis thaliana. The gene (UGT89C1/At1g06000) encoded a flavonol 7-O-rhamnosyltransferase which exclusively rhamnosylated the 7-position of flavonol mono- and diglucosides and could only utilize UDP-β-L-rhamnose as sugar donor. The molecular function of the flavonol 7-O-rhamnosyltransferase was confirmed through T-DNA mutants with an transcriptional blocked UGT89C1. The metabolic profile of the knock-out mutant lacked all typical rhamnosylated compounds usually dominating the Arabidopsis wildtyp. The full length cDNA encoding the flavonol 7-O-rhamnosyltransferase was recombinant expressed in Escherichia coli and characterized in terms of catalytic properties. The flavonol 7-O-rhamnosyltransferase was able to catalyze the formation of kaempferol-3-rhamnoside-7-rhamnoside from kaempferol-3-rhamnoside, kaempferol-3-glucoside-7-rhamnoside from kaempferol-3-glucoside, kaempferol-3-O-gentiobioside-7-O-rhamnoside from kaempferol-3-gentiobioside and kaempferol 3-O-rhamnosyl(1->2)glucoside-7-O-rhamnoside from kaempferol 3-O-β-D-glucosyl-(1->2)-glucoside. When quercetin mono- and diglucosides were used as substrates the flavonol 7-O-rhamnosyltransferase converted with lower efficiency quercetin 3-O-rhamnoside to quercetin-3-rhamnoside-7-rhamnoside and with high efficiency quercetin-3-glucoside to quercetin-3-O-glucoside-7-O-rhamnoside, quercetin 3-O-sophoroside to quercetin 3-O-rhamnosyl(1->2)glucoside-7-O-rhamnoside and quercetin-3-gentiobioside to quercetin 3-O-gentiobioside-7-O-rhamnoside. The flavonol 7-O-rhamnosyltransferase was highly expressed in floral buds but showed only a low expression in roots, stems and siliques. Whereas the kaempferol glycosides dominated in leaves, quercetin glycosides were more abundant in floral buds and flowers.
   follows step 2
10. quercetin + UDP-β-L-rhamnose => H+ + quercetin 3-O-rhamnoside + UDP (EC 2.4.1)
   enzyme: flavonol-3-O-rhamnosyltransferase [Arabidopsis thaliana], encoded by UGT78D1 (AT1G30530); evidence: PMID 12900416. Note: Using a functional genomics approach to identify candidate genes in mutant lines of Arabidopsis lacking the commonly found flavonol-3-O-rhamnoside-7-O-rhamnosides, the cDNA encoding UDP-rhamnose:flavonol-3-O-rhamnosyltransferase (UGT78D1) was isolated from Arabidopsis thaliana. Its molecular function of attaching a rhamnosyl residue to the 3-O-position of the flavonols kaempferol and quercetin was confirmed by expressing and characterizing the recombinant protein in E. coli. The glycosylation pattern obtained from UGT78D1 mutants and the preference of the 7-O-glucosyltransferase (UGT73C6) for glycosides rather than flavonol aglycons indicates that the 3-O-rhamnosylation is the first step in forming the predominant flavonol diglycosides (flavonol 3-O-rhamnoside-7-O-rhamnoside, flavonol 3-O-rhamnoside-7-O-glucoside) present in Arabidopsis.
   follows step 4
11. quercetin 3-O-rhamnoside + UDP-β-L-rhamnose => quercetin-3,7-O-dirhamnoside + UDP + H+ (EC 2.4.1)
   enzyme: quercetin 3-rhamnoside 7-O-rhamnosyltransferase [Arabidopsis thaliana], encoded by UGT89C1 (AT1G06000); evidence: PMID 17314094. Note: Utilizing transcriptome coexpression analysis comparing the correlation of the expression of known flavonoid biosynthetic genes with candidate genes a potential glycosyltransferase gene was identified in Arabidopsis thaliana. The gene (UGT89C1/At1g06000) encoded a flavonol 7-O-rhamnosyltransferase which exclusively rhamnosylated the 7-position of flavonol mono- and diglucosides and could only utilize UDP-β-L-rhamnose as sugar donor. The molecular function of the flavonol 7-O-rhamnosyltransferase was confirmed through T-DNA mutants with an transcriptional blocked UGT89C1. The metabolic profile of the knock-out mutant lacked all typical rhamnosylated compounds usually dominating the Arabidopsis wildtyp. The full length cDNA encoding the flavonol 7-O-rhamnosyltransferase was recombinant expressed in Escherichia coli and characterized in terms of catalytic properties. The flavonol 7-O-rhamnosyltransferase was able to catalyze the formation of kaempferol-3-rhamnoside-7-rhamnoside from kaempferol-3-rhamnoside, kaempferol-3-glucoside-7-rhamnoside from kaempferol-3-glucoside, kaempferol-3-O-gentiobioside-7-O-rhamnoside from kaempferol-3-gentiobioside and kaempferol 3-O-rhamnosyl(1->2)glucoside-7-O-rhamnoside from kaempferol 3-O-β-D-glucosyl-(1->2)-glucoside. When quercetin mono- and diglucosides were used as substrates the flavonol 7-O-rhamnosyltransferase converted with lower efficiency quercetin 3-O-rhamnoside to quercetin-3-rhamnoside-7-rhamnoside and with high efficiency quercetin-3-glucoside to quercetin-3-O-glucoside-7-O-rhamnoside, quercetin 3-O-sophoroside to quercetin 3-O-rhamnosyl(1->2)glucoside-7-O-rhamnoside and quercetin-3-gentiobioside to quercetin 3-O-gentiobioside-7-O-rhamnoside. The flavonol 7-O-rhamnosyltransferase was highly expressed in floral buds but showed only a low expression in roots, stems and siliques. Whereas the kaempferol glycosides dominated in leaves, quercetin glycosides were more abundant in floral buds and flowers.

Pathway name: superpathway of flavones and derivatives biosynthesis (part 2 of 6)
